Pathway figure: Clinical and Molecular Phenotyping in Scleromyxedema Pre- and Post-Treatment with Intravenous Immunoglobulin
Paper: Clinical and Molecular Phenotyping in Scleromyxedema Pre- and Post-Treatment with Intravenous Immunoglobulin. Christopher A. Mecoli, et al. Arthritis Care Res (Hoboken). ;72(6):761-767. PMC6810715, F2
Candidate Homo sapiens genes, from OCR of the figure and alias matching: CDC42, SMAD7, TGFB1, TGFB3, MAP3K7, MAP4K1, TRAF6, TAB1, TGFB2, SMURF1, MAP2K4, NODAL, SMAD2, SMAD3, SMURF2, RNF111, SKI, GRB2, PMEPA1, SMAD4, GSC, JUN, TGIF1, FOXH1, HDAC1, PIAS4, SERPINE1, BCL2, BMP7, HNF4A, VDR, TFE3, RAF1, MAP2, MAP2K1, SMAD1, IRF7, AMH, FOS, SMAD6, TLX2, SMAD5, ZNF423, HOXC9, RUNX2, PITX2, NKX2-5
Candidate Mus musculus genes, from OCR of the figure and alias matching: Cdc42, Smad7, Tgfb1, Tgfb3, Map3k7, Map4k1, Traf6, Tab1, Tgfb2, Smurf1, Map2k4, Nodal, Smad2, Smad3, Smurf2, Rnf111, Ski, Grb2, Pmepa1, Smad4, Gsc, Jun, Tgif1, Foxh1, Hdac1, Pias4, Serpine1, Bcl2, Bmp7, ras, Hnf4a, Vdr, Tfe3, Bmp2, Bmp4, Raf1, Map2, Map2k1, Smad1, Irf7, Amh, Fos, Smad6, Tlx2, Smad5, Hoxc9, Runx2, Pitx2, Nkx2-5

Caption: Ingenuity Pathway Analysis of TGFβ signaling throughout different cellular compartments. In the extracellular space, TGFβ cytokines including TGFβ1–3 and BMP 2, 4, and 7 were down-regulated post-IVIG. Predicted downstream effects are depicted by the arrows. Those genes outlined in purple signify a decrease by >2SD.
